Syt2, synaptotagmin II (Rattus norvegicus)

Lipid-related gene in the LIPID MAPS Proteome Database (LMP012439). Gene ID 24805. UniProt P29101.

Synonyms: SYNII; RATSYNII;
Alternate names: synaptotagmin-2; sytII; synaptotagmin 2;
Map Location: 13q13
Summary: component of synaptic vesicle membranes; may have important role in vesicle trafficking to the active zone of the synapse and in exocytosis; may be the crucial calcium sensor in neurotransmitter release [RGD, Feb 2006]
Cofactor: Name=Ca(2+); Xref=ChEBI:CHEBI:29108; Evidence= ; Note=Binds 3 Ca(2+) ions per subunit. The ions are bound to the C2 domains. ;
Function: May have a regulatory role in the membrane interactions during trafficking of synaptic vesicles at the active zone of the synapse. It binds acidic phospholipids with a specificity that requires the presence of both an acidic head group and a diacyl backbone.
Similarity: Belongs to the synaptotagmin family
Similarity: Contains 2 C2 domains. {ECO:0000255 PROSITE- ProRule:PRU00041}.
Subcellular Location: Cytoplasmic vesicle, secretory vesicle, synaptic vesicle membrane; Single-pass membrane protein. Cytoplasmic vesicle, secretory vesicle, chromaffin granule membrane; Single-pass membrane protein. Cytoplasm. Note=Synaptic vesicles and chromaffin granules.
Subunit: Homotetramer (Probable). Interacts with SCAMP5 and stonin 2 (By similarity)
Tissue Specificity: Predominantly expressed in phylogenetically older brain regions such as the spinal cord, brain stem and cerebellum.
GO function: calcium-dependent phospholipid binding (IDA); calcium ion binding (TAS); syntaxin binding (IDA); transporter activity (IEA)
GO process: synaptic vesicle exocytosis (TAS)
GO component: cell junction (IEA); integral component of membrane (IEA); synaptic vesicle membrane (TAS)
Domains: C2 domain; Synaptotagmin